HLo 7
Homo sapiens, Comparative Toxicogenomics Database, MeSH C058577

HLo 7 results in decreased activity of protein:
- ACHE (PMID 26210933)

Interactions in context:
- HLo 7 affects the reaction [cyclohexyl methylphosphonofluoridate results in decreased activity of ACHE protein] (PMID 25451328)
- HLo 7 affects the reaction [Sarin results in decreased activity of ACHE protein] (PMID 25451328)
- HLo 7 affects the reaction [S-(N,N-diethylaminoethyl) isobutyl methylphosphothiolate results in decreased activity of ACHE protein] (PMID 25451328)
- HLo 7 affects the reaction [VX-agent results in decreased activity of ACHE protein] (PMID 25451328)
- HLo 7 inhibits the reaction [Chlorfenvinphos results in decreased activity of ACHE protein] (PMID 8783813)
- HLo 7 inhibits the reaction [cyclohexyl methylphosphonofluoridate results in decreased activity of ACHE protein] (PMID 26210933)
- HLo 7 inhibits the reaction [Dichlorvos results in decreased activity of ACHE protein] (PMID 8783813)
- HLo 7 inhibits the reaction [dicrotophos results in decreased activity of ACHE protein] (PMID 8783813)
- HLo 7 inhibits the reaction [dimethoxon results in decreased activity of ACHE protein] (PMID 8783813)
- HLo 7 inhibits the reaction [heptenophos results in decreased activity of ACHE protein] (PMID 8783813)
- HLo 7 inhibits the reaction [malaoxon results in decreased activity of ACHE protein] (PMID 8783813)
- HLo 7 inhibits the reaction [methamidophos results in decreased activity of ACHE protein] (PMID 8783813)
- HLo 7 inhibits the reaction [methyl demeton results in decreased activity of ACHE protein] (PMID 8783813)
- HLo 7 inhibits the reaction [Mevinphos results in decreased activity of ACHE protein] (PMID 8783813)
- HLo 7 inhibits the reaction [Monocrotophos results in decreased activity of ACHE protein] (PMID 8783813)
- HLo 7 inhibits the reaction [Organophosphorus Compounds results in decreased activity of ACHE protein] (PMID 20096273)
- HLo 7 inhibits the reaction [Paraoxon results in decreased activity of ACHE protein] (PMID 26210933, 8783813)
- HLo 7 inhibits the reaction [Phosphamidon results in decreased activity of ACHE protein] (PMID 8783813)
- HLo 7 inhibits the reaction [S-(N,N-diethylaminoethyl) isobutyl methylphosphothiolate results in decreased activity of ACHE protein] (PMID 18555982)
- HLo 7 inhibits the reaction [Soman results in decreased activity of ACHE protein] (PMID 18555982)
- HLo 7 inhibits the reaction [tabun results in decreased activity of ACHE protein] (PMID 19761810, 26210933)
- HLo 7 inhibits the reaction [Trichlorfon results in decreased activity of ACHE protein] (PMID 8783813)
- HLo 7 inhibits the reaction [cyclohexyl methylphosphonofluoridate results in decreased activity of BCHE protein] (PMID 25450746)

Effects on cell and tissue processes:
- HLo 7 inhibits the reaction [Adenosine Diphosphate results in increased platelet aggregation], in Plasma (PMID 16307468)
- HLo 7 inhibits the reaction [Arachidonic Acid results in increased platelet aggregation], in Plasma (PMID 16307468)
